EC 2.7.11.39: ROCK-subfamily protein kinase

Other names: Rho kinase
Class: Transferases (EC 2.-.-.-) > Transferring phosphorus-containing groups (EC 2.7.-.-) > Protein-serine/threonine kinases (EC 2.7.11.-)
Reaction catalysed:
- L-seryl-[protein] + ATP = O-phospho-L-seryl-[protein] + ADP + H(+)
- L-threonyl-[protein] + ATP = O-phospho-L-threonyl-[protein] + ADP + H(+)
Rhea reactions: L-seryl-[protein] + ATP = O-phospho-L-seryl-[protein] + ADP + H(+) (RHEA:17989); L-threonyl-[protein] + ATP = O-phospho-L-threonyl-[protein] + ADP + H(+) (RHEA:46608)
Comments:
- The enzyme has wide range known substrates, mostly involved in cytoskeletal regulation, with a preference for positive charges at P1 to P5.
- Requires Mg(2+).
- An animal specific kinase that is duplicated in vertebrates (ROCK1, ROCK2), and with homologs in Drosophila (rok) and Caenorhabditis elegans (let-502). They are ~1300 amino-acid proteins, with an N-terminal kinase domain, with the AGC-specific kinase domain tail, followed by a central coiled-coil region, HR1 domain, Rho-binding domain (RBD), and PH domain. The PH domain is split by an inserted CRD (cysteine-rich Zn finger motif).
- ROCK is activated by the small GTPase Rho and modulates the cytoskeleton by phosphorylation of a wide array of other cytoskeletal proteins. Binding of Rho-GTP to the RBD relieves an intramolecular inhibition and activates the kinase activity. These kinases modulate the cytoskeleton in response to Rho GTPase signaling.
- Substrates include LIM-kinase (LIMK) which phosphorylates and inhibits cofilin, blocking its actin-depolymerizing function, and myosin regulatory light chain (MRLC2/MYL12B) that regulates Myosin II.
- In Drosophila it is involved in the planar cell polarity pathway, where it is genetically downstream of frizzled and disheveled gene families, and phosphorylates the non-muscle myosin light chain, regulating Myosin II. It is activated by Rho1, the single homolog of human RhoA/B/C, which also activate ROCK.
Cofactors recorded on its proteins: Mg(2+) (11)

Swiss-Prot proteins (11 in 7 organisms):
- Bos taurus (Bovine): ROCK1 (Q8MIT6), ROCK2 (Q28021)
- Homo sapiens (Human): ROCK1 (Q13464), ROCK2 (O75116)
- Mus musculus (Mouse): Rock1 (P70335), Rock2 (P70336)
- Oryctolagus cuniculus (Rabbit): ROCK1 (O77819)
- Pan troglodytes (Chimpanzee): ROCK1 (P61584)
- Rattus norvegicus (Rat): Rock1 (Q63644), Rock2 (Q62868)
- Sus scrofa (Pig): ROCK2 (M3TYT0)
